iECSP_1301: Transport Outer Membrane Porin
Organism: Escherichia coli O157:H7 str. TW14359
19 reactions and 5 genes.

1. Deoxyribose transport via diffusion extracellular to periplasm (DRIBtex)
   Deoxyribose [extracellular space] <-> Deoxyribose [periplasm]
   Genes: phoE or ompN or ompC

2. 3 Phospho D glycerate transport via diffusion extracellular to periplasm (3PGtex)
   3-Phospho-D-glycerate [extracellular space] <-> 3-Phospho-D-glycerate [periplasm]
   Genes: phoE or ompN or ompC

3. Oxaloacetate transport via diffusion extracellular to periplasm (OAAtex), EC 5.3.2.2
   Oxaloacetate [extracellular space] <-> Oxaloacetate [periplasm]
   Genes: ompN or phoE or ompC

4. Tetrathionate transport via diffusion extracellular to periplasm (TETtex)
   Tetrathionate [extracellular space] <-> Tetrathionate [periplasm]
   Genes: phoE or ompN or ompC

5. Salmochelin SX via diffusion extracellular to periplasm (SALCHSXtex)
   Salmochelin-SX [extracellular space] <-> Salmochelin-SX [periplasm]
   Genes: phoE or ompN or ompC

6. D Tagatose transport via diffusion extracellular to periplasm (TAGtex)
   D-Tagatose [extracellular space] <-> D-Tagatose [periplasm]
   Genes: phoE or ompN or ompC

7. Cisaconitat transport via diffusion extracellular to periplasm (ACONCtex)
   Cis-Aconitate [extracellular space] <-> Cis-Aconitate [periplasm]
   Genes: phoE or ompN or ompC

8. Aminoimidazole riboside transport via diffusion extracellular to periplasm (AIRStex)
   Aminoimidazole-riboside [extracellular space] <-> Aminoimidazole-riboside [periplasm]
   Genes: phoE or ompN or ompC

9. Citrate transport via diffusion extracellular to periplasm (ICITtex)
   Isocitrate [extracellular space] <-> Isocitrate [periplasm]
   Genes: phoE or ompN or ompC

10. L cystine transport via diffusion extracellular to periplasm (CYSItex)
   L Cystine [extracellular space] <-> L Cystine [periplasm]
   Genes: phoE or ompN or ompC

11. AEP transport via diffusion extracellular to periplasm (AEPtex)
   2-Aminoethylphosphonate [extracellular space] <-> 2-Aminoethylphosphonate [periplasm]
   Genes: phoE or ompN or ompC

12. D Glycerate 2 phosphate transport via diffusion extracellular to periplasm (2PGtex)
   D-Glycerate 2-phosphate [extracellular space] <-> D-Glycerate 2-phosphate [periplasm]
   Genes: phoE or ompN or ompC

13. Formamide transport via diffusion extracellular to periplasm (FOAMtex)
   Formamide [extracellular space] <-> Formamide [periplasm]
   Genes: phoE or ompN or ompC

14. Cellobiose transport transport via diffusion extracellular to periplasm (CLBtex)
   Cellobiose [extracellular space] <-> Cellobiose [periplasm]
   Genes: phoE or ompF or ompN or ompC

15. Raffinose transport transport via diffusion extracellular to periplasm (RAFFtex)
   Raffinose [extracellular space] <-> Raffinose [periplasm]
   Genes: phoE or ompF or ompN or ompC

16. 3 hydroxyphenylacetic acid transport via diffusion extracellular to periplasm (3hoxpactex)
   3 Hydroxyphenylacetic acid [extracellular space] <-> 3 Hydroxyphenylacetic acid [periplasm]
   Genes: phoE or ompF or ompN or ompC

17. D Galactosamine transport transport via diffusion extracellular to periplasm (GALAMtex)
   D Galactosamine [extracellular space] <-> D Galactosamine [periplasm]
   Genes: phoE or ompF or ompN or ompC

18. Salicin transport transport via diffusion extracellular to periplasm (SALCNtex)
   Salicin [extracellular space] <-> Salicin [periplasm]
   Genes: phoE or ompF or ompN or ompC

19. Sucrose transport via permease (SUCtpp)
   Sucrose [periplasm] -> Sucrose [cytosol]
   Genes: cscB